ATP5I: innate immunity interactions
Curated in InnateDB. Organism: Homo sapiens.

BMI1 interacts with ATP5I (physical association). coimmunoprecipitation, epithelial cell, prostate gland, PMID 24457600; affinity chromatography technology, PMID 24457600
RNF2 interacts with ATP5I (physical association). anti bait coimmunoprecipitation, epithelial cell, prostate gland, PMID 24457600; affinity chromatography technology, PMID 24457600